Organism: Homo sapiens

Ligands in cell-cell communication lists:
- Glycine: listed by MEBOCOST, MetaLinksDB; metabolite receptor; metabolite activation; score 963
- Taurine: listed by MEBOCOST, MetaLinksDB; metabolite receptor; metabolite activation; score 800
- Acetaldehyde: listed by MetaLinksDB; metabolite activation; score 700
- Anandamide: listed by MetaLinksDB; metabolite inhibition
- D-Serine: listed by MetaLinksDB; metabolite inhibition; score 815
- Desflurane: listed by MetaLinksDB; metabolite activation; score 800
- Enflurane: listed by MetaLinksDB; metabolite activation; score 800
- Ethanol: listed by MetaLinksDB; metabolite activation; score 815
- Gly (made or released through SHMT1+SHMT2+SLC32A1): listed by NeuronChatDB; Neurotransmitter
- Isoflurane: listed by MetaLinksDB; metabolite activation; score 800
- Sevoflurane: listed by MetaLinksDB; metabolite activation; score 800
- Zinc: listed by MEBOCOST; metabolite receptor
- beta-Alanine: listed by MetaLinksDB; metabolite activation; score 800

Receptor: GLRA1
Protein name: Glycine receptor subunit alpha-1